# GALC (Galactocerebrosidase, P54803), Homo sapiens

Lipid metabolism enzyme curated in SwissLipids (SLP:000000644). Curated reactions: 2.

- Galactosyl ceramide (d18:1(4E)) + H2O => Ceramide (d18:1(4E)) + D-galactose [RHEA:14298]
- psychosine + H2O => D-galactose + octadecasphing-4-enine [RHEA:43909]